MNXR175806: peptidyl-glutamate 4-carboxylase

Reaction: 2,3-epoxyphylloquinone + gamma-carboxy-L-glutamate residue + H2O = CO2 + glutamic acid residue + CPD-11501 + O2
Not balanced or not checked.
Compounds:
- 2,3-epoxyphylloquinone (MNXM1370934; chebi:15759), C31H46O3, charge 0, SMILES C/C(=C\CC12OC1(C)C(=O)C1=C(C=CC=C1)C2=O)CCC[C@H](C)CCC[C@H](C)CCCC(C)C
- gamma-carboxy-L-glutamate residue (MNXM728979; chebi:84990), C6H5NO5*2, charge -2, SMILES [*]N[C@@H](CC(C(=O)[O-])C(=O)[O-])C([*])=O
- H2O (WATER; mnx:WATER), H2O, charge 0, SMILES [H]O[H]
- CO2 (MNXM13; chebi:16526), CO2, charge 0, SMILES O=C=O
- glutamic acid residue (MNXM156391; chebi:32483), C5H7NO3*2, charge 0, SMILES [*]NC(CCC(=O)O)C([*])=O
- CPD-11501 (MNXM507011; seedM:cpd22974), C11H7O2*, charge 0, SMILES [*]C1=C(C)C(=O)C2=CC=CC=C2C1=O
- O2 (MNXM735438; chebi:15379), O2, charge 0, SMILES O=O
EC numbers: 4.1.1.90 (peptidyl-glutamate 4-carboxylase)

The same reaction in each source database:
- ModelSEED rxn21041 (peptidyl-glutamate 4-carboxylase; RXN-10683.c; gamma-glutamyl carboxylase; peptidyl-glutamate 4-carboxylase (2-methyl-3-phytyl-1,4-naphthoquinone-epoxidizing); vitamin K-dependent carboxylase): H2O + Vitamin K1 oxide + CPD-11500 = O2 + CO2 + CPD-11501 + Protein-Glutamates
